PRRC2A: innate immunity interactions
Curated in InnateDB. Organism: Homo sapiens.

BMI1 physically associates with PRRC2A (physical association). coimmunoprecipitation, epithelial cell, prostate gland, PMID 24457600